olesoxime
Rattus norvegicus, Comparative Toxicogenomics Database, MeSH C522838

Olesoxime binds to protein:
- Tspo, Vdac1 (PMID 17496168)
